CD44: pathway-derived functional interactions
Reactome functional interaction network. Organism: Homo sapiens.

- CD44 is acted on by [catalysis] APH1B, MMP14, MMP15, NCSTN, PSEN1, PSEN2, PSENEN.
- CD44 is acted on by [expression control] EGR1, IRF4, NFKB1, SP1, SRF, ZEB1.
- CD44 is functionally linked, without direction, to [same complex, shared input] CHP1, HYAL2, MMP2, MMP7, MMP9, ROCK2, SELE, SLC9A1, SPP1.